steviol biosynthesis

Organisms with evidence: Fusarium fujikuroi, Lathyrus oleraceus
Source: MetaCyc

Steps:
1. ent-kaurene + oxygen + a reduced [NADPH-hemoprotein reductase] => ent-kaurenol + H2O + an oxidized [NADPH-hemoprotein reductase] (EC 1.14.13.78; 1.14.13.78-RXN)
   enzyme: ent-kaur-16-ene,NADPH:oxygen oxidoreductase (hydroxylating) [Gibberella fujikuroi], encoded by CYP503 (O94142)
   enzyme: ent-kaur-16-ene oxidase [Pisum sativum], encoded by CYP701A10 (Q6XAF4)
2. ent-kaurenol + a reduced [NADPH-hemoprotein reductase] + oxygen => ent-kaurenal + an oxidized [NADPH-hemoprotein reductase] + 2 H2O (EC 1.14.13.78; RXN-5242)
   enzyme: ent-kaur-16-en-19-ol oxidase [Pisum sativum], encoded by CYP701A10 (Q6XAF4)
   enzyme: ent-kaur-16-en-19-ol,NADPH:oxygen oxidoreductase (hydroxylating) [Gibberella fujikuroi], encoded by CYP503 (O94142)
3. ent-kaurenal + a reduced [NADPH-hemoprotein reductase] + oxygen => ent-kaur-16-en-19-oate + an oxidized [NADPH-hemoprotein reductase] + H2O + H+ (EC 1.14.13.78; RXN-7580)
   enzyme: ent-kaur-16-en-19-al oxidase [Pisum sativum], encoded by CYP701A10 (Q6XAF4)
   enzyme: ent-kaur-16-en-19-al,NADPH:oxygen oxidoreductase (hydroxylating) [Gibberella fujikuroi], encoded by CYP503 (O94142)
4. ent-kaur-16-en-19-oate + a reduced [NADPH-hemoprotein reductase] + oxygen => steviol + an oxidized [NADPH-hemoprotein reductase] + H2O (EC 1.14.14.M48; RXN-13510)
   enzyme: ent-kaurenoic acid NADPH:oxygen oxidoreductase, gene not recorded

Genes (2): CYP503, CYP701A10

Identifier: PWY-7070
Pathway class: Diterpenoid Biosynthesis
Linked pathways: steviol -> steviol glucoside biosynthesis (rebaudioside A biosynthesis); ent-kaur-16-en-19-oate -> gibberellin A12 biosynthesis
Expected taxonomic range: Spermatophyta
Expected taxonomic range: Spermatophyta
